Text mining of the figure suggests these Homo sapiens genes: GAPDH, SIAH1, SUV39H1

Caption: GAPDH nitrosylation pathway mediates cocaine effects. (A) A recreational dose of cocaine induces dopamine-1 receptor (D1R) dependent nNOS-mediated nitrosylation of GAPDH. SNO-GAPDH binds Siah1, and both proteins translocate to the nucleus. Degradation of SUV39H1 by Siah1 leads to increased CREB dependent gene expression and mediates the behavioral effects of cocaine. (B) A toxic dose of cocaine, on the other hand, stimulates the NO-GAPDH-Siah1 cell death cascade inducing cell death via activation of p300/CBP and p53 mediated gene expression.
Paper: Nitric oxide-GAPDH transcriptional signaling mediates behavioral actions of cocaine. Maged M. Harraz, et al. CNS Neurol Disord Drug Targets. ;14(6):757-763. PMC4831565, F4
Pathway figure: GAPDH nitrosylation pathway mediates cocaine effects
